Reaction: 3 S-adenosyl-L-homocysteine + 3 H(+) + glycine betaine = 3 S-adenosyl-L-methionine + glycine
Mass and charge balanced.
Compounds:
- S-adenosyl-L-homocysteine (MNXM1102167; chebi:57856), C14H20N6O5S, charge 0, SMILES NC1=NC=NC2=C1N=CN2[C@@H]1O[C@H](CSCC[C@H]([NH3+])C(=O)[O-])[C@@H](O)[C@H]1O
- H(+) (MNXM1; mnx:PROTON), H, charge 1, SMILES [H+]
- glycine betaine (MNXM289; chebi:17750), C5H11NO2, charge 0, SMILES C[N+](C)(C)CC(=O)[O-]
- S-adenosyl-L-methionine (MNXM1363767; chebi:59789), C15H23N6O5S, charge 1, SMILES C[S+](CC[C@H]([NH3+])C(=O)[O-])C[C@H]1O[C@@H](N2C=NC3=C2N=CN=C3N)[C@H](O)[C@@H]1O
- glycine (MNXM29; chebi:57305), C2H5NO2, charge 0, SMILES [NH3+]CC(=O)[O-]

The same reaction in each source database:
- KEGG: 3 S-Adenosyl-L-methionine + Glycine <=> 3 S-Adenosyl-L-homocysteine + Betaine
- MetaCyc: 3 S-adenosyl-L-methionine + glycine => 3 S-adenosyl-L-homocysteine + glycine betaine + 3 H+
- Rhea: glycine + 3 S-adenosyl-L-methionine = glycine betaine + 3 S-adenosyl-L-homocysteine + 3 H(+)
- ModelSEED: 3 S-Adenosyl-L-methionine + Glycine = 3 S-Adenosyl-homocysteine + 3 H+ + BET

Names: S-adenosyl-L-methionine:glycine N-methyltransferase [betaine-forming]; glycine/sarcosine/dimethylglycine N-methyltransferase; RXN-13406.c
EC numbers: 2.1.1.162 (glycine/sarcosine/dimethylglycine N-methyltransferase)
Source identifiers: KEGG R10062, MetaCyc RXN-13406, Rhea 32475, ModelSEED rxn23650
MetaNetX MNXR113445
